Regulon: LexA regulon
Organism: Corynebacterium diphtheriae NCTC 13129
Source: RegPrecise 3
Regulator type: Transcription factor
Regulation mode: repressor
Size: 13 genes in 9 operons
Method: comparative genomics reconstruction; positions are relative to the first gene's start codon
Biological process: SOS response
Effector: DNA damage
Regulator family: LexA
Regulator locus tag: DIP1426
Regulog: LexA - Corynebacteriaceae

Regulated operons:
- sbcD-sbcC. Site: TCGAAGACATCTACTA at -72 (score 4.1). Genes: sbcD (DIP1025): DNA repair exonuclease SbcD; sbcC (DIP1026): ATPase involved in DNA repair.
- recA-recX. Site: TCGAACATGTATTCGT at -204 (score 4.9). Genes: recA (DIP1450): Recombination protein RecA; recX (DIP1449): Recombination regulator RecX.
- dnaE2. Site: GTGAACATGTGTGTGA at -32 (score 4.2). Genes: dnaE2 (DIP0612): Error-prone DNA polymerase.
- divS. Site: TCGAACATGTTGTCGA at -87 (score 4.7). Genes: divS (DIP1425): SOS-inducible cell-division suppressor.
- cg2381. Site: TCGAACAAACGTTCCA at 31 (score 4.8). Genes: cg2381 (DIP1609): Conserved hypothetical protein.
- uvrA. Site: TCGGTAGTATGTTCGA at -145 (score 4.3). Genes: uvrA (DIP1159): Excinuclease ABC, subunit A.
- recN. Site: TAGAACACCTGTTCCT at -47 (score 4.2). Genes: recN (DIP1182): DNA repair protein RecN.
- ruvC-ruvA-ruvB. Site: TCGCAATTATGTGCTA at -123 (score 4.1). Genes: ruvC (DIP1377): Crossover junction endodeoxyribonuclease RuvC (EC 3.1.22.4); ruvA (DIP1376): Holliday junction DNA helicase (EC 3.6.4.12) motor protein; ruvB (DIP1375): holliday junction DNA helicase RuvB (EC 3.6.4.12).
- lexA. Site: TCGACAACATGTTCGA at -268 (score 4.9). Genes: lexA (DIP1426): SOS-response repressor LexA.
